# References for The Extracellular Vesicle Cargo Delivery (EVCD) Family (TC 1.F.4)

Bui, S., J. Dancourt, and G. Lavieu. (2023). Virus-Free Method to Control and Enhance Extracellular Vesicle Cargo Loading and Delivery. ACS Appl Bio Mater 6: 1081-1091.
Lima, S., J. Matinha-Cardoso, J. Giner-Lamia, N. Couto, C.C. Pacheco, F.J. Florencio, P.C. Wright, P. Tamagnini, and P. Oliveira. (2022). Extracellular vesicles as an alternative copper-secretion mechanism in bacteria. J Hazard Mater 431: 128594.
Segura-Benítez, M., A. Bas-Rivas, E. Juárez-Barber, M.C. Carbajo-García, A. Faus, M.J. De Los Santos, A. Pellicer, and H. Ferrero. (2023). Human blastocysts uptake extracellular vesicles secreted by endometrial cells containing miRNAs related to implantation. Hum Reprod. [Epub: Ahead of Print]